Pathway figure: Current concepts on oxidative/carbonyl stress, inflammation and epigenetics in pathogenesis of chronic obstructive pulmonary disease
Paper: Current concepts on oxidative/carbonyl stress, inflammation and epigenetics in pathogenesis of chronic obstructive pulmonary disease. Hongwei Yao, et al. Toxicol Appl Pharmacol. ;254(2):72-85. PMC3107364, F3
Automatic matches of the figure's words to Homo sapiens gene names (unchecked): CHUK, RELB, RPS6KA5, IKBKB, IKBKG

Caption: Cigarette smoke-mediated oxidative stress can activate the IKK complex to phosphorylate inhibitory IκB proteins, resulting in their ubiquitination and degradation. This leads to the translocation of RelA/p65 into nucleus which is recruited on the promoter of pro-inflammatory genes. Alternative NF-κB pathway is also activated in response to cigarette smoke exposure through the cooperation of NIK with IKK-α to induce the processing of the p100 C-terminus resulting in the nuclear translocation of p52:RelB. Furthermore, IKKα-activated MSK1 in response to cigarette smoke induces NF-κB activation by phosphorylating RelA/p65 and altering chromatin modification. PKCζ, an atypical family member of PKC, regulates the activation of NF-κB via activating IKK, stabilizing IκB-α, and/or directly phosphorylating RelA/p65 in response to stimuli. NIK, NF-κB inducing kinase; IKK, IκB kinase; PKCζ, protein kinase Cζ.
